A KEGG ortholog group

[Reactions catalysed]
- N6-L-Threonylcarbamoyladenine in tRNA + Sulfur donor + 2 S-Adenosyl-L-methionine <=> 2-Methylthio-N6-L-threonylcarbamoyladenine in tRNA + S-Adenosyl-L-homocysteine + L-Methionine + 5'-Deoxyadenosine (R10649)

[Functional classification]
- KEGG Orthology (KO) > Brite Hierarchies > Protein families: genetic information processing > Transfer RNA biogenesis
- Enzymes > 2. Transferases > 2.8  Transferring sulfur-containing groups > 2.8.4  Transferring alkylthio groups > 2.8.4.5  tRNA (N6-L-threonylcarbamoyladenosine37-C2)-methylthiotransferase
- Transfer RNA biogenesis > Prokaryotic type > tRNA modification factors > Methylthiotransferases

The ortholog described above: threonylcarbamoyladenosine tRNA methylthiotransferase MtaB
KEGG ortholog K18707
Symbol: mtaB
EC: 2.8.4.5

[Genes in model organisms]
- Bacillus subtilis subsp. subtilis 168: rimO

[Cross-references]
- COG: COG0621
- GO: 0035598

[References]
- Arragain S et al. Identification of eukaryotic and prokaryotic methylthiotransferase for biosynthesis of 2-methylthio-N6-threonylcarbamoyladenosine in tRNA. J Biol Chem 285:28425-33 (2010) doi:10.1074/jbc.M110.106831
